Organism: Homo sapiens

Steps in order:

Step 1. Phosphorylation
MEK -> MEK_p {phosphorylated}
Compartment: extrinsic component of cytoplasmic side of plasma membrane
Catalysed by: B-Raf_act
Where:
  MEK: family of Homo sapiens MAP2K2, MAP2K1; Caenorhabditis elegans mek-2; Drosophila melanogaster Dsor1
  MEK_p: family of Homo sapiens MAP2K2, MAP2K1; Caenorhabditis elegans mek-2; Drosophila melanogaster Dsor1
  B-Raf_act: any of BRAF
PMID: 11752597
Follows, from another pathway: B-Raf activation signaling ( GPCR Adenosine A2A receptor signaling pathway )
Followed by: step 2

Step 2. Phosphorylation
ERK -> ERK_p {phosphorylated}
Compartment: extrinsic component of cytoplasmic side of plasma membrane
Catalysed by: MEK_p {phosphorylated}
Where:
  ERK: family of Homo sapiens MAPK3, MAPK1; Caenorhabditis elegans mpk-1; Drosophila melanogaster rl
  ERK_p: family of Homo sapiens MAPK3, MAPK1; Caenorhabditis elegans mpk-1; Drosophila melanogaster rl
PMID: 14734786

Members (5): BRAF, MAP2K1, MAP2K2, MAPK1, MAPK3
Caenorhabditis elegans genes: mek-2, mpk-1
Drosophila melanogaster genes: Dsor1, rl

These steps make up the pathway: ERK cascade ( GPCR Adenosine A2A receptor signaling pathway )
INOH (Pathway Commons 12) MI0012395

PMID: 14734786